# cyanase (Cyanate hydratase, cynS, UniProt P00816)

Organism: Escherichia coli K-12
EC: 4.2.1.104

## Function
Involved in cyanate hydratase activity. Catalyzes the reaction of cyanate with bicarbonate to produce ammonia and carbon dioxide.